Source: MetaCyc pathway diagram

Processes:
1. H2O + D-glucono-1,5-lactone => H+ + D-gluconate
   catalysed by: L-galactono-γ-lactonase / D-galactono-γ-lactonase / gluconolactonase (inhibited by EDTA); Gnl
2. D-gluconate + A => A(H2) + 2-keto-D-gluconate
   catalysed by: D-gluconate dehydrogenase (PFL_0054, PFL_0053, PFL_0055); gluconate 2-dehydrogenase complex (gluconate 2-dehydrogenase cytochrome c subunit, gluconate 2-dehydrogenase dehydrogenase subunit, gluconate 2-dehydrogenase subunit 3)
3. NADP+ + 2-keto-D-gluconate => NADPH + 2,5-didehydro-D-gluconate + H+
   catalysed by: 2,5-didehydrogluconate reductase
4. A + 2-keto-D-gluconate => A(H2) + 2,5-didehydro-D-gluconate
5. H+ + NADPH + 2,5-didehydro-D-gluconate => 2-keto-L-gulonate + NADP+
   catalysed by: DkgB; DkgA
6. 2-keto-L-gulonate => H2O + L-ascorbate
7. UQ [plasma membrane] + D-glucopyranose [outer membrane-bounded periplasmic space] => D-glucono-1,5-lactone [outer membrane-bounded periplasmic space] + UQH2 [plasma membrane]
   catalysed by: quinoprotein glucose dehydrogenase [plasma membrane] (needs or is activated by pyrroloquinoline quinone [plasma membrane]) (inhibited by 1,4-benzoquinone [plasma membrane]); Gcd [outer membrane-bounded periplasmic space] (needs or is activated by pyrroloquinoline quinone [outer membrane-bounded periplasmic space], Mg2+ [outer membrane-bounded periplasmic space], ubiquinone-8 [outer membrane-bounded periplasmic space]) (inhibited by L-ribose [outer membrane-bounded periplasmic space], α-D-lyxopyranose [outer membrane-bounded periplasmic space], D-arabinose [outer membrane-bounded periplasmic space], L-xylose [outer membrane-bounded periplasmic space])

The pathway described above is: L-ascorbate biosynthesis VIII (engineered pathway)

Identifier: PWY-7165
